Etifoxine hydrochloride
KEGG drug D07930
Also called: Stresam (TN)

Properties:
Formula: C17H17ClN2O. HCl
Exact mass: 336.0796
Mol weight: 337.24

Efficacy:
Antianxiety, Tranquilizer

Classification:
Anatomical Therapeutic Chemical (ATC) classification > N NERVOUS SYSTEM > N05 PSYCHOLEPTICS > N05B ANXIOLYTICS > N05BX Other anxiolytics > N05BX03 Etifoxine

Comment:
ATC code: N05BX03
Chemical structure group: DG00914

Cross-references:
CAS: 56776-32-0
PubChem: 96024625
LigandBox: D07930
NIKKAJI: J269.121C
